Left side:
- D-ornithine [D-ornithinium(1+)]: CHEBI:57668; formula C5H13N2O2, charge 1; SMILES [NH3+]CCC[C@@H]([NH3+])C(=O)[O-]
- O2 [dioxygen]: CHEBI:15379; formula O2, charge 0; SMILES O=O
- H2O [water]: CHEBI:15377; formula H2O, charge 0; SMILES O
Right side:
- 5-amino-2-oxopentanoate [5-amino-2-oxopentanoic acid zwitterion]: CHEBI:58802; formula C5H9NO3, charge 0; SMILES [NH3+]CCCC(=O)C(=O)[O-]
- H2O2 [hydrogen peroxide]: CHEBI:16240; formula H2O2, charge 0; SMILES OO
- NH4(+) [ammonium]: CHEBI:28938; formula H4N, charge 1; SMILES [NH4+]
Reaction SMILES (left to right): [NH3+]CCC[C@@H]([NH3+])C(=O)[O-].O=O.[H]O[H]>>[NH3+]CCCC(=O)C(=O)[O-].[H]OO[H].[H][N+]([H])([H])[H]
Status: approved, chemically balanced.

Enzymes curated in Swiss-Prot (3 proteins, 3 organisms):
- Dictyostelium discoideum (Social amoeba): ddo-1, D-amino-acid oxidase (Q556W1; physiological direction left-to-right; experimental; PMID:29740415)
- Glutamicibacter protophormiae (Brevibacterium protophormiae): dao, D-amino-acid oxidase (Q7X2D3; physiological direction left-to-right; experimental; PMID:17279391, PMID:36889103)
- Unknown prokaryotic organism: dao, D-amino-acid oxidase (A0A0E3JXD9; physiological direction left-to-right; experimental; PMID:25900453)

Literature: PMID:17279391

These participants make up RHEA:78255: D-ornithine + O2 + H2O = 5-amino-2-oxopentanoate + H2O2 + NH4(+)
Gene Ontology function: GO:0003884 D-amino-acid oxidase activity
Cross-references: KEGG R02457
Specific form of: a D-alpha-amino acid + O2 + H2O = a 2-oxocarboxylate + H2O2 + NH4(+) (RHEA:21816)
